One subsystem of iCBG21FR (BioModels MODEL2102050001), a genome-scale metabolic model of Corynebacterium glutamicum ATCC 13032: 3 reactions and 3 genes.

1. Lipoyl(octanoyl) transferase
   Octanoyl-ACP (n-C8:0ACP) + H+ → Acyl carrier protein + Octanoate (protein bound)  (cytosol)
   Genes: lcl_NC_006958_1_prot_WP_003856633_1_2099

2. Lipoate synthase
   2 S-Adenosyl-L-methionine + NAD+ + Octanoate (protein bound) + H+ + [4Fe-4S] iron-sulfur cluster → 2 5'-Deoxyadenosine + 2 Fe2+ + [2Fe-2S] iron-sulfur cluster + 2 L-Methionine + NADH + Lipoate (protein bound)  (cytosol)
   Genes: lcl_NC_006958_1_prot_WP_003856634_1_2100

3. Octanoate non-lipoylated apo domain ligase
   ATP + Octanoate (n-C8:0) + H+ → AMP + Octanoate (protein bound) + Diphosphate  (cytosol)
   Genes: lcl_NC_006958_1_prot_WP_011014101_1_1041

Genes: lcl_NC_006958_1_prot_WP_003856633_1_2099, lcl_NC_006958_1_prot_WP_003856634_1_2100, lcl_NC_006958_1_prot_WP_011014101_1_1041

Subsystem: G cgb00785